Evidence to Action: Translating Innovations in Management of Child and Adolescent TB into Routine Practice in High-Burden Countries
Evidence to Action: Translating Innovations in Management of Child and Adolescent TB into Routine Practice in High-Burden Countries. Brittany K. Moore, et al. Pathogens. 2022 Apr;11(4):383. PMC9032544, F2

Pathway through TB exposure, infection, and disease from the Roadmap towards ending TB in children and adolescents [].
